Text mining of the figure suggests these Homo sapiens genes: JAK2, STAT3, CYP2E1, NQO1

Caption: Protective mechanisms of salidroside against hypoxia‐induced liver injury. Salidroside protected liver from hypoxia‐induced oxidative stress via Nrf2 signaling pathway. The anti‐inflammatory effect of salidroside was dependent on inhibition of JAK2/STAT3 pathway combining with activation of Nrf2 pathway
Paper: Protective effect of Salidroside on hypoxia‐related liver oxidative stress and inflammation via Nrf2 and JAK2/STAT3 signaling pathways. Yanlei Xiong, et al. Food Sci Nutr. 2021 Sep;9(9):5060-5069. PMC8441355, F6
Pathway figure: Protective effect of Salidroside on hypoxia‐related liver oxidative stress and inflammation via Nrf2 and JAK2/STAT3 signaling pathways
